Sodium/glutamate symport carrier protein (gltS, b3653, UniProt P0AER8)

Organism: Escherichia coli K-12 MG1655
Location: Cell inner membrane; Multi-pass membrane protein
General function: Involved in glutamate:sodium symporter activity
Specific function: Catalyzes the sodium-dependent uptake of extracellular glutamate

Pathways:
D-Glutamine and D-glutamate metabolism (ec00471); Glutathione metabolism (ec00480)

Gene Ontology:
Component: cell part; integral to membrane; intrinsic to membrane; membrane part
Function: glutamate:sodium symporter activity; organic acid transmembrane transporter activity; organic acid:sodium symporter activity; sodium:amino acid symporter activity; substrate-specific transmembrane transporter activity; transmembrane transporter activity; transporter activity
Process: anion transport; establishment of localization; ion transport; L-glutamate transport; organic anion transport; transport

References:
PMID 9278503, PMID 7686882, PMID 15919996, PMID 2254324, PMID 16738553, PMID 2017136, PMID 1544582